A drug

## Properties
* Formula: (C33H34FN2O5)2. 3H2O. Ca
* Exact mass: 1208.4846
* Mol weight: 1209.38

## Efficacy
* Antihyperlipidemic, HMG-CoA reductase inhibitor

## Diseases
* Hyperlipidemia
* Hypercholesterolemia
* Myocardial infarction
* Angina

## Targets
* HMGCR

## Pathways of the targets
* Terpenoid backbone biosynthesis (hsa00900)

## Metabolism
* Enzyme: CYP3A4
* Transporter: ABCB1, ABCG2, SLCO1B1, SLCO1B3

## Class
* Hypolipidemic agent
* DG01946  Hypolipidemic agent
* DG01660  HMG-CoA reductase inhibitor
* Metabolizing enzyme substrate
* DG01633  CYP3A/CYP3A4 substrate
* DG02913  CYP3A4 substrate
* Transporter substrate
* DG01665  ABCB1 substrate
* DG01913  ABCG2 substrate
* DG02856  SLCO1B1 substrate
* DG02932  SLCO1B3 substrate

The drug described above: Atorvastatin calcium (USP)
KEGG drug D02258
Also called: Atorvastatin calcium hydrate (JP19); Atorvastatin calcium trihydrate; Atorvaliq (TN); Lipitor (TN)

## Products
* ATORVASTATIN CALCIUM (A-S Medication Solutions), ATORVASTATIN CALCIUM (A-S Medication Solutions), ATORVASTATIN CALCIUM (A-S Medication Solutions), ATORVASTATIN CALCIUM (A-S Medication Solutions), ATORVASTATIN CALCIUM (A-S Medication Solutions), ATORVASTATIN CALCIUM (A-S Medication Solutions), ATORVASTATIN CALCIUM (A-S Medication Solutions), ATORVASTATIN CALCIUM (A-S Medication Solutions), ATORVASTATIN CALCIUM (A-S Medication Solutions), ATORVASTATIN CALCIUM (A-S Medication Solutions), ATORVASTATIN CALCIUM (A-S Medication Solutions), ATORVASTATIN CALCIUM (A-S Medication Solutions), ATORVASTATIN CALCIUM (A-S Medication Solutions), ATORVASTATIN CALCIUM (A-S Medication Solutions), ATORVASTATIN CALCIUM (A-S Medication Solutions), ATORVASTATIN CALCIUM (A-S Medication Solutions), ATORVASTATIN CALCIUM (A-S Medication Solutions), ATORVASTATIN CALCIUM (A-S Medication Solutions), ATORVASTATIN CALCIUM (A-S Medication Solutions), ATORVASTATIN CALCIUM (A-S Medication Solutions), ATORVASTATIN CALCIUM (A-S Medication Solutions), ATORVASTATIN CALCIUM (A-S Medication Solutions), ATORVASTATIN CALCIUM (A-S Medication Solutions), ATORVASTATIN CALCIUM (A-S Medication Solutions), ATORVASTATIN CALCIUM (A-S Medication Solutions), ATORVASTATIN CALCIUM (A-S Medication Solutions), ATORVASTATIN CALCIUM (A-S Medication Solutions), ATORVASTATIN CALCIUM (A-S Medication Solutions), ATORVASTATIN CALCIUM (A-S Medication Solutions), ATORVASTATIN CALCIUM (A-S Medication Solutions), ATORVASTATIN CALCIUM (A-S Medication Solutions), ATORVASTATIN CALCIUM (A-S Medication Solutions), ATORVASTATIN CALCIUM (A-S Medication Solutions), ATORVASTATIN CALCIUM (A-S Medication Solutions), ATORVASTATIN CALCIUM (Accord Healthcare), ATORVASTATIN CALCIUM (Aphena Pharma Solutions - Tennessee), ATORVASTATIN CALCIUM (Aphena Pharma Solutions - Tennessee), ATORVASTATIN CALCIUM (Aphena Pharma Solutions - Tennessee), ATORVASTATIN CALCIUM (Ascend Laboratories), ATORVASTATIN CALCIUM (Asclemed USA), ATORVASTATIN CALCIUM (Aurobindo Pharma Limited), ATORVASTATIN CALCIUM (Biocon Pharma), ATORVASTATIN CALCIUM (Bryant Ranch Prepack), ATORVASTATIN CALCIUM (Bryant Ranch Prepack), ATORVASTATIN CALCIUM (Bryant Ranch Prepack), ATORVASTATIN CALCIUM (Bryant Ranch Prepack), ATORVASTATIN CALCIUM (Bryant Ranch Prepack), ATORVASTATIN CALCIUM (Bryant Ranch Prepack), ATORVASTATIN CALCIUM (Bryant Ranch Prepack), ATORVASTATIN CALCIUM (Bryant Ranch Prepack), ATORVASTATIN CALCIUM (Bryant Ranch Prepack), ATORVASTATIN CALCIUM (Bryant Ranch Prepack), ATORVASTATIN CALCIUM (Bryant Ranch Prepack), ATORVASTATIN CALCIUM (Bryant Ranch Prepack), ATORVASTATIN CALCIUM (Bryant Ranch Prepack), ATORVASTATIN CALCIUM (Bryant Ranch Prepack), ATORVASTATIN CALCIUM (Bryant Ranch Prepack), ATORVASTATIN CALCIUM (Bryant Ranch Prepack), ATORVASTATIN CALCIUM (Bryant Ranch Prepack), ATORVASTATIN CALCIUM (Bryant Ranch Prepack), ATORVASTATIN CALCIUM (Bryant Ranch Prepack), ATORVASTATIN CALCIUM (Bryant Ranch Prepack), ATORVASTATIN CALCIUM (Bryant Ranch Prepack), ATORVASTATIN CALCIUM (Bryant Ranch Prepack), ATORVASTATIN CALCIUM (Bryant Ranch Prepack), ATORVASTATIN CALCIUM (Bryant Ranch Prepack), ATORVASTATIN CALCIUM (Bryant Ranch Prepack), ATORVASTATIN CALCIUM (Bryant Ranch Prepack), ATORVASTATIN CALCIUM (Bryant Ranch Prepack), ATORVASTATIN CALCIUM (Bryant Ranch Prepack), ATORVASTATIN CALCIUM (Bryant Ranch Prepack), ATORVASTATIN CALCIUM (Bryant Ranch Prepack), ATORVASTATIN CALCIUM (Bryant Ranch Prepack), ATORVASTATIN CALCIUM (Bryant Ranch Prepack), ATORVASTATIN CALCIUM (Bryant Ranch Prepack), ATORVASTATIN CALCIUM (Cadila Pharmaceuticals Limited), ATORVASTATIN CALCIUM (Camber Pharmaceuticals), ATORVASTATIN CALCIUM (Cardinal Health 107), ATORVASTATIN CALCIUM (Cipla USA Inc.,), ATORVASTATIN CALCIUM (Coupler LLC), ATORVASTATIN CALCIUM (Coupler LLC), ATORVASTATIN CALCIUM (Coupler LLC), ATORVASTATIN CALCIUM (Coupler LLC), ATORVASTATIN CALCIUM (Coupler LLC), ATORVASTATIN CALCIUM (Coupler LLC), ATORVASTATIN CALCIUM (Coupler LLC), ATORVASTATIN CALCIUM (Coupler LLC), ATORVASTATIN CALCIUM (Coupler LLC), ATORVASTATIN CALCIUM (Coupler LLC), ATORVASTATIN CALCIUM (Coupler LLC), ATORVASTATIN CALCIUM (DIRECT RX), ATORVASTATIN CALCIUM (DirectRX), ATORVASTATIN CALCIUM (Direct_Rx), ATORVASTATIN CALCIUM (Direct_Rx), ATORVASTATIN CALCIUM (Direct_Rx), ATORVASTATIN CALCIUM (Direct_Rx), ATORVASTATIN CALCIUM (Direct_rx), ATORVASTATIN CALCIUM (Dr. Reddy's Laboratories Limited), ATORVASTATIN CALCIUM (Dr. Reddy's Laboratories Limited), ATORVASTATIN CALCIUM (Dr. Reddy's Laboratories), ATORVASTATIN CALCIUM (Dr. Reddy's Laboratories), ATORVASTATIN CALCIUM (Laurus Labs Limited), ATORVASTATIN CALCIUM (Lepu Pharmaceutical Technology), ATORVASTATIN CALCIUM (Lifestar Pharma LLC), ATORVASTATIN CALCIUM (Lupin Pharmaceuticals), ATORVASTATIN CALCIUM (Macleods Pharmaceuticals Limited), ATORVASTATIN CALCIUM (Micro Labs Limited), ATORVASTATIN CALCIUM (Mylan Institutional), ATORVASTATIN CALCIUM (Mylan Pharmaceuticals), ATORVASTATIN CALCIUM (NIVAGEN PHARMACEUTICALS), ATORVASTATIN CALCIUM (NorthStar RxLLC), ATORVASTATIN CALCIUM (NorthStar RxLLC), ATORVASTATIN CALCIUM (Northwind Health Company), ATORVASTATIN CALCIUM (Northwind Health Company), ATORVASTATIN CALCIUM (Northwind Health Company), ATORVASTATIN CALCIUM (Northwind Health Company), ATORVASTATIN CALCIUM (Northwind Health Company), ATORVASTATIN CALCIUM (Novadoz Pharmaceuticals LLC), ATORVASTATIN CALCIUM (NuCare Pharmaceuticals), ATORVASTATIN CALCIUM (NuCare Pharmaceuticals), ATORVASTATIN CALCIUM (NuCare Pharmaceuticals), ATORVASTATIN CALCIUM (NuCare Pharmaceuticals), ATORVASTATIN CALCIUM (NuCare Pharmaceuticals), ATORVASTATIN CALCIUM (NuCare Pharmaceuticals), ATORVASTATIN CALCIUM (NuCare Pharmaceuticals), ATORVASTATIN CALCIUM (NuCare Pharmaceuticals), ATORVASTATIN CALCIUM (NuCare Pharmaceuticals), ATORVASTATIN CALCIUM (NuCare Pharmaceuticals), ATORVASTATIN CALCIUM (NuCare Pharmaceuticals), ATORVASTATIN CALCIUM (NuCare Pharmaceuticals), ATORVASTATIN CALCIUM (NuCare Pharmaceuticals), ATORVASTATIN CALCIUM (NuCare Pharmaceuticals), ATORVASTATIN CALCIUM (NuCare Pharmaceuticals), ATORVASTATIN CALCIUM (NuCare Pharmaceuticals), ATORVASTATIN CALCIUM (NuCare Pharmaceuticals), ATORVASTATIN CALCIUM (NuCare Pharmaceuticals), ATORVASTATIN CALCIUM (NuCare Pharmaceuticals), ATORVASTATIN CALCIUM (NuCare Pharmaceuticals), ATORVASTATIN CALCIUM (NuCare Pharmaceuticals), ATORVASTATIN CALCIUM (NuCare Pharmaceuticals), ATORVASTATIN CALCIUM (NuCare Pharmaceuticals), ATORVASTATIN CALCIUM (NuCare Pharmaceuticals), ATORVASTATIN CALCIUM (NuCare Pharmaceuticals), ATORVASTATIN CALCIUM (NuCare Pharmaceuticals), ATORVASTATIN CALCIUM (NuCare Pharmaceuticals), ATORVASTATIN CALCIUM (NuCare Pharmaceuticals), ATORVASTATIN CALCIUM (NuCare Pharmaceuticals), ATORVASTATIN CALCIUM (NuCare Pharmaceuticals), ATORVASTATIN CALCIUM (NuCare Pharmaceuticals), ATORVASTATIN CALCIUM (PD-Rx Pharmaceuticals), ATORVASTATIN CALCIUM (PD-Rx Pharmaceuticals), ATORVASTATIN CALCIUM (PD-Rx Pharmaceuticals), ATORVASTATIN CALCIUM (Preferred Pharmaceuticals), ATORVASTATIN CALCIUM (Preferred Pharmaceuticals), ATORVASTATIN CALCIUM (Preferred Pharmaceuticals), ATORVASTATIN CALCIUM (Preferred Pharmaceuticals), ATORVASTATIN CALCIUM (Preferred Pharmaceuticals), ATORVASTATIN CALCIUM (Preferred Pharmaceuticals), ATORVASTATIN CALCIUM (Preferred Pharmaceuticals), ATORVASTATIN CALCIUM (Preferred Pharmaceuticals), ATORVASTATIN CALCIUM (Preferred Pharmaceuticals), ATORVASTATIN CALCIUM (Proficient Rx LP), ATORVASTATIN CALCIUM (Proficient Rx LP), ATORVASTATIN CALCIUM (Proficient Rx LP), ATORVASTATIN CALCIUM (Proficient Rx LP), ATORVASTATIN CALCIUM (Proficient Rx LP), ATORVASTATIN CALCIUM (Proficient Rx LP), ATORVASTATIN CALCIUM (Proficient Rx LP), ATORVASTATIN CALCIUM (Proficient Rx LP), ATORVASTATIN CALCIUM (Proficient Rx LP), ATORVASTATIN CALCIUM (Proficient Rx LP), ATORVASTATIN CALCIUM (Proficient Rx LP), ATORVASTATIN CALCIUM (Proficient Rx LP), ATORVASTATIN CALCIUM (Proficient Rx LP), ATORVASTATIN CALCIUM (QPharma), ATORVASTATIN CALCIUM (QPharma), ATORVASTATIN CALCIUM (QPharma), ATORVASTATIN CALCIUM (Quallent Pharmaceuticals Health LLC), ATORVASTATIN CALCIUM (REMEDYREPACK), ATORVASTATIN CALCIUM (REMEDYREPACK), ATORVASTATIN CALCIUM (REMEDYREPACK), ATORVASTATIN CALCIUM (REMEDYREPACK), ATORVASTATIN CALCIUM (REMEDYREPACK), ATORVASTATIN CALCIUM (REMEDYREPACK), ATORVASTATIN CALCIUM (REMEDYREPACK), ATORVASTATIN CALCIUM (REMEDYREPACK), ATORVASTATIN CALCIUM (REMEDYREPACK), ATORVASTATIN CALCIUM (REMEDYREPACK), ATORVASTATIN CALCIUM (REMEDYREPACK), ATORVASTATIN CALCIUM (REMEDYREPACK), ATORVASTATIN CALCIUM (REMEDYREPACK), ATORVASTATIN CALCIUM (REMEDYREPACK), ATORVASTATIN CALCIUM (REMEDYREPACK), ATORVASTATIN CALCIUM (REMEDYREPACK), ATORVASTATIN CALCIUM (Radha Pharmaceuticals), ATORVASTATIN CALCIUM (Redpharm Drug), ATORVASTATIN CALCIUM (Rising Pharma Holdings), ATORVASTATIN CALCIUM (ST. MARY'S MEDICAL PARK PHARMACY), ATORVASTATIN CALCIUM (ST. MARY'S MEDICAL PARK PHARMACY), ATORVASTATIN CALCIUM (Safecor Health), ATORVASTATIN CALCIUM (ScieGen Pharmaceuticals), ATORVASTATIN CALCIUM (St. Mary's Medical Park Pharmacy), ATORVASTATIN CALCIUM (St. Mary's Medical Park Pharmacy), ATORVASTATIN CALCIUM (St. Mary's Medical Park Pharmacy), ATORVASTATIN CALCIUM (Sun Pharmaceutical Industries), ATORVASTATIN CALCIUM (Teva Pharmaceuticals USA), ATORVASTATIN CALCIUM (Teva Pharmaceuticals), ATORVASTATIN CALCIUM (Umedica Laboratories USA), ATORVASTATIN CALCIUM (Zydus Lifesciences Limited), ATORVASTATIN CALCIUM (Zydus Pharmaceuticals USA)

## Classification
* Anatomical Therapeutic Chemical (ATC) classification > C CARDIOVASCULAR SYSTEM > C10 LIPID MODIFYING AGENTS > C10A LIPID MODIFYING AGENTS, PLAIN > C10AA HMG CoA reductase inhibitors > C10AA05 Atorvastatin
* USP drug classification > Cardiovascular Agents > Dyslipidemics, HMG CoA Reductase Inhibitors > Atorvastatin
* USP drug classification > Kidney Agents > HMG CoA Reductase Inhibitors > Atorvastatin
* Therapeutic category of drugs in Japan > 2  Agents affecting individual organs > 21  Cardiovascular agents > 218  Hyperlipidemia agents > 2189  Others
* Drug groups > Hypolipidemic agent > DG01946  Hypolipidemic agent > DG01660  HMG-CoA reductase inhibitor > DG00355  Atorvastatin
* Drug groups > Metabolizing enzyme substrate > DG01633  CYP3A/CYP3A4 substrate > DG02913  CYP3A4 substrate > DG00355  Atorvastatin
* Drug groups > Transporter substrate > DG01665  ABCB1 substrate > DG00355  Atorvastatin
* Drug groups > Transporter substrate > DG01913  ABCG2 substrate > DG00355  Atorvastatin
* Drug groups > Transporter substrate > DG02856  SLCO1B1 substrate > DG00355  Atorvastatin
* Drug groups > Transporter substrate > DG02932  SLCO1B3 substrate > DG00355  Atorvastatin
* Target-based classification of drugs > Enzymes > Oxidoreductases (EC1) > Dehydrogenases > HMGCR
* Drugs listed in the Japanese Pharmacopoeia > Chemicals
* New drug approvals in Japan [br08318.html] > Drugs with new active ingredients
* Drug metabolizing enzymes and transporters [br08309.html] > Drug metabolizing enzymes
* Drug metabolizing enzymes and transporters [br08309.html] > Drug transporters

## Comment
* Therapeutic category: 2189
* ATC code: C10AA05
* Chemical structure group: DG00355
* Product (DG00355): D02258<JP/US> D11095<US>
* Product (mixture): D08488<JP/US> D10385<JP>

## Cross-references
* CAS: 344423-98-9
* PubChem: 7849317
* ChEBI: 2911
* LigandBox: D02258
* J-GLOBAL: J1.648.241B
